Nucleotide excision repair (NER): the proteins associated with human diseases are highlighted
DNA repair diseases: What do they tell us about cancer and aging?. Carlos FM Menck, et al. Genet Mol Biol. 2014 Mar;37(1 Suppl):220-233. PMC3983582, Figure 2

Schematic representation of nucleotide excision repair (NER): the proteins associated with human diseases are highlighted. The downstream NER pathway and each of the sub-pathways (GGR and TCR) for lesion recognition are indicated, showing the different steps for DNA lesion removal in an error-free manner.

Text mining of the figure suggests these Homo sapiens genes: XPC, ERCC1, PCNA
